Stavudine
Mus musculus, Comparative Toxicogenomics Database, MeSH D018119

Stavudine results in decreased expression of protein:
- Cebpa, Fasn, Pparg (PMID 15722030)
- Adipoq (PMID 15865214)
- Gan (PMID 19398414)
- Pcna (PMID 32278789)
- Ptgs2 (PMID 18389896)

Stavudine results in decreased expression of mRNA:
- Pparg, Tfap2a, Ucp1 (PMID 17926646)
- Adipoq (PMID 15865214)
- Gan (PMID 19398414)

Stavudine results in increased expression of mRNA:
- Cpt1a (PMID 14576092)
- Me1 (PMID 11741158)
- Nrf1 (PMID 17926646)

Stavudine affects the expression of protein:
- Cdkn1a, Cdkn2a (PMID 18389896)

Stavudine results in increased cleavage of protein:
- Casp3 (PMID 32278789)

Stavudine results in increased phosphorylation of protein:
- Chek1 (PMID 32278789)

Interactions in context:
- [Stavudine co-treated with Lamivudine co-treated with Indinavir] results in increased expression of FASN mRNA (PMID 11741158)
- [Stavudine co-treated with Lamivudine] results in increased expression of FASN mRNA (PMID 11741158)
- [Stavudine co-treated with Lamivudine] affects the expression of LPL mRNA (PMID 11741158)
- [Stavudine co-treated with Lamivudine co-treated with Indinavir] affects the expression of LPL mRNA (PMID 11741158)
- [Stavudine co-treated with Lamivudine co-treated with Nelfinavir] results in decreased expression of LPL mRNA (PMID 11741158)
- [Stavudine co-treated with Lamivudine co-treated with Indinavir] results in increased expression of ME1 mRNA (PMID 11741158)
- [Stavudine co-treated with Lamivudine co-treated with Nelfinavir] results in decreased expression of ME1 mRNA (PMID 11741158)
- [Stavudine co-treated with Lamivudine] results in increased expression of ME1 mRNA (PMID 11741158)

Effects on cell and tissue processes:
- Stavudine results in decreased allantois development, in Embryo, Mammalian, Allantois (PMID 32278789)
- Stavudine results in increased apoptotic process, in Embryo, Mammalian (PMID 32278789)
- Stavudine results in decreased cell population proliferation, in Embryo, Mammalian (PMID 32278789)
- Stavudine affects cellular response to DNA damage stimulus, in Embryo, Mammalian (PMID 32278789)
- Stavudine affects embryo development, in Embryo, Mammalian (PMID 32278789)
- [Stavudine affects embryo development] which results in decreased forebrain morphogenesis, in Embryo, Mammalian, Telencephalon (PMID 32278789)
- [Stavudine affects embryo development] which results in decreased forelimb morphogenesis, in Embryo, Mammalian, Forelimb (PMID 32278789)
- [Stavudine affects embryo development] which results in decreased heart morphogenesis, in Embryo, Mammalian, Heart (PMID 32278789)
- [Stavudine affects embryo development] which results in decreased hindbrain morphogenesis, in Embryo, Mammalian, Rhombencephalon (PMID 32278789)
- [Stavudine affects embryo development] which results in decreased hindlimb morphogenesis, in Embryo, Mammalian, Hindlimb (PMID 32278789)
- [Stavudine affects embryo development] which results in decreased midbrain morphogenesis, in Embryo, Mammalian, Mesencephalon (PMID 32278789)
- [Stavudine affects embryo development] which results in decreased neural tube development, in Embryo, Mammalian, Neural Tube (PMID 32278789)
- [Stavudine affects embryo development] which results in decreased pharyngeal system development, in Embryo, Mammalian, Pharynx (PMID 32278789)
- [Stavudine affects embryo development] which results in decreased somite development, in Embryo, Mammalian, Somites (PMID 32278789)
- Stavudine results in increased negative regulation of cell population proliferation, in Embryo, Mammalian, Heart (PMID 32278789)
- Stavudine results in increased negative regulation of cell population proliferation, in Embryo, Mammalian, Neural Tube (PMID 32278789)
- Stavudine results in increased positive regulation of apoptotic process, in Embryo, Mammalian, Telencephalon (PMID 32278789)
- Stavudine results in increased positive regulation of apoptotic process, in Embryo, Mammalian, Rhombencephalon (PMID 32278789)
- Stavudine results in increased positive regulation of apoptotic process, in Embryo, Mammalian, Branchial Region (PMID 32278789)
- Stavudine results in increased positive regulation of apoptotic process, in Embryo, Mammalian, Heart (PMID 32278789)
- Stavudine results in increased positive regulation of apoptotic process, in Embryo, Mammalian, Somites (PMID 32278789)
